Caption: Differentially expressed genes involved in plant hormone signal transduction pathway. (A) The DEGs involved in the “Plant hormone signal transduction” pathway. (B) The DEGs involved in the “MAPK signaling pathway-plant” pathway. (C) The DEGs involved in the “Circadian rhythm-plant” pathway. The red boxes indicated the DEGs were involved in different hormone signal transduction pathways.
Paper: Physio-Morphological, Biochemical and Transcriptomic Analyses Provide Insights Into Drought Stress Responses in Mesona chinensis Benth. Danfeng Tang, et al. Front Plant Sci. 2022;13:809723. PMC8866654, F8
Pathway figure: Physio-Morphological, Biochemical and Transcriptomic Analyses Provide Insights Into Drought Stress Responses in Mesona chinensis Benth
